Action control in the STN
The Subthalamic Nucleus: Unravelling New Roles and Mechanisms in the Control of Action. Tora Bonnevie, et al. Neuroscientist. ;25(1):48-64. PMC7263363, F6

Action control in the STN. Simplified scheme of possible conceptual routes of information flow between the frontal cortex, STN, and GPI/SNR, based on functional anatomical or dynamic connections. Color gradients represent topographical organization of functions from the blue “motor” part in the most posterior dorsolateral STN to the red “limbic” part in the most anterior ventromedial STN, with connected areas in the frontal cortex and GPI/SNR (, ). Similar principles could be relevant for the striato-pallido-subthalamic (indirect) pathway, but the figure does not address how this input is integrated with cortical input in the STN. All of these schemes may be relevant, in parallel or depending on context. (a) Competing input model: Competing action plans reaching the STN cause a global excitation of GPI/SNR, conveying a “wait” signal to withhold a response until the optimal action is selected by the striatum (; ). (b) Specific input model: A specific signal from the PFC to the STN (conveying for example “Stop” or “Conflict”) causes global excitation of GPI/SNR (). (c) Parallel/spiral model: Parallel circuits in the basal ganglia loop process different types of information, though the inhibitory effect of STN on basal ganglia output may be similar regardless of information type (). Open and closed loops across the basal ganglia may allow information to spiral from ventral to dorsal loops (; ; ). (d) Integration model: Integration of information modalities to specific neurons across the STN (; ). This could be anatomically supported by nucleus-wide dendrites (), intranuclear axon collaterals () or STN-Gpe interactions. STN neurons convey a specific but integrated (modular) signal to the GPI/SNR. (e) Dynamic model: The frontal cortex conveys different signals to the STN through directed oscillatory coupling. For example, a “conflict” signal from the PFC can be transmitted through increased theta coherence, and a “go” signal from sensorimotor cortex can be transmitted through decreased beta coherence. In the STN, parts of the local processing by neurons and high-frequency oscillations can entrain to these rhythms, and the participating ensemble of neurons transmits a collective but patterned signal to the GPI/SNR (; ; ; ).

Text mining of the figure suggests these Homo sapiens genes: EEF1A2, GPI
